Organism: Bifidobacterium longum

Member: Intracellular exo-alpha-(1->5)-L-arabinofuranosidase, gene abfB, UniProt Q841V6, EC 3.2.1.55
  Hydrolysis of terminal non-reducing alpha-L-arabinofuranoside residues in alpha-L-arabinosides. PMID:12957891
  Regulation: Completely inhibited by Hg(2+) and Cu(2+) ions, whereas 1 mM Zn(2+) inhibited activity by 51%.
  Location: Cytoplasm
  Function: Involved in the degradation of arabinan and is a key enzyme in the complete degradation of the plant cell wall. Catalyzes the cleavage of terminal alpha-(1->5)-arabinofuranosyl bonds in different hemicellulosic homopolysaccharides (branched and debranched arabinans). It is active with sugar beet arabinan and wheat arabinoxylan. It also exhibited activity against alpha-(1->5)-linked arabinobiose, arabinotriose, arabinotetraose, and arabinopentaose.

Pathway: L-arabinan degradation (glycan metabolism) in Bifidobacterium longum.
